Data on one enzyme class from the literature (BRENDA) (part 1 of 2)
Reaction: citrate = acetate + oxaloacetate

Natural substrates and products:
- transcription of the operon encoding the citrate lyase complex is induced by acid stress; Lactococcus lactis [Martin 2004]
- citrate -> ? (constitutive enzyme); Lactococcus lactis subsp. lactis [Subramanian 1984]
- citrate -> ? (induced by citrate); Salmonella enterica subsp. enterica serovar Typhimurium, Escherichia coli, Enterobacter cloacae, Leuconostoc citrovorum, Lacrimispora sphenoides, Rubrivivax gelatinosus, [Clostridium] sporosphaeroides, Rhodopseudomonas palustris, Enterococcus faecalis, Klebsiella pneumoniae, Clostridium subterminale, Clostridium sporogenes, Aerobacter indologenes, Providencia rettgeri, [Clostridium] symbiosum, Fusobacterium mortiferum, Lacrimispora indolis [Subramanian 1984]
- citrate -> ? (key enzyme in initiating the anaerobic utilization of citrate); Salmonella enterica subsp. enterica serovar Typhimurium, Escherichia coli, Enterobacter cloacae, Lactococcus lactis subsp. lactis, Leuconostoc citrovorum, Lacrimispora sphenoides, Rubrivivax gelatinosus, [Clostridium] sporosphaeroides, Rhodopseudomonas palustris, Enterococcus faecalis, Klebsiella pneumoniae, Clostridium subterminale, Clostridium sporogenes, Aerobacter indologenes, Providencia rettgeri, [Clostridium] symbiosum, Fusobacterium mortiferum, Lacrimispora indolis [Subramanian 1984]
- citrate -> ? (regulated by concentration of intracellular L-Glu); Lacrimispora sphenoides [Antranikian 1982]
- citrate -> ? (regulation of enzyme activity); Lacrimispora sphenoides, Rubrivivax gelatinosus, Klebsiella pneumoniae, Providencia rettgeri [Subramanian 1984]
- citrate -> ? (the enzyme is involved in citrate fermentation pathway); Klebsiella pneumoniae [Srere 1975]
- citrate -> acetate + oxaloacetate; Escherichia coli, Klebsiella pneumoniae, Homo sapiens, Lactiplantibacillus plantarum, Lacticaseibacillus casei, Leuconostoc mesenteroides, Lactiplantibacillus plantarum T11G3, Lactiplantibacillus plantarum T10AG26, Lacticaseibacillus casei T10G5, Leuconostoc mesenteroides T8AB6, Lactiplantibacillus plantarum T8N10 [Schneider 2000, Srivastava 2008, Chung 2014, Ouattara 2017]
- citrate -> acetate + oxaloacetate (substrate is Ca2+-citrate, not Mg2+-citrate); Lacticaseibacillus casei, Lacticaseibacillus casei ATCC 334 [Mortera 2013]
- citrate -> acetate + oxaloacetate (work opposite to the citrate synthase reaction, involved in the control of the direction of carbon flow in the citric acid cycle); Pyrobaculum islandicum [Hu 2006]
- citrate <=> acetate + oxaloacetate; Klebsiella pneumoniae, Lacticaseibacillus rhamnosus [Schneider 2002, de Figueroa 2001]
- citrate <=> acetate + oxaloacetate (citrate fermentation pathway); Mus musculus, Homo sapiens [Morikawa 2001]

Substrates and products:
- acetate + oxaloacetate <=> citrate; Escherichia coli, Lactococcus lactis subsp. lactis, Enterococcus faecalis, Klebsiella pneumoniae [Spector 1972, Subramanian 1984]
- citrate -> acetate + oxaloacetate; Lactococcus lactis subsp. lactis, Leuconostoc citrovorum, Rubrivivax gelatinosus, Klebsiella pneumoniae, [Clostridium] sporosphaeroides, Leuconostoc mesenteroides, Escherichia coli, Lacrimispora sphenoides, Lactococcus lactis, Enterococcus faecalis, Lactococcus lactis subsp. diacetylactis, Salmonella enterica subsp. enterica serovar Typhimurium, Enterobacter cloacae, Rhodopseudomonas palustris, Clostridium subterminale, Clostridium sporogenes, Aerobacter indologenes, Providencia rettgeri, [Clostridium] symbiosum, Fusobacterium mortiferum, Lacrimispora indolis [Kummel 1975, Quentmeier 1985, Bekal 1998a, Bekal 1998b, Bowen 1971, Srere 1972, Spector 1972, Singh 1974, Beuscher 1974, Carpenter 1975, Hiremath 1976, Srere 1975, Giffhorn 1978, Sivaraman 1979, Antranikian 1982, Subramanian 1984, Nilekani 1983, Matsumoto 1996, David 1995, Dimroth 1975, Bott 1994, Petrarulo 1995]
- citrate <=> acetate + oxaloacetate; Lactococcus lactis subsp. lactis, Mus musculus, Homo sapiens [Spector 1972, Morikawa 2001]

Cofactors:
- 2'-(5''-phosphoribosyl)-3'-dephospho-coenzyme A (CitG and CitX catalyze the initial formation of the precursor 2'-(5''-triphosphoribosyl)-3'-dephospho-CoA and subsequent transfer to apo-citrate lyase with removal of diphosphate); Klebsiella pneumoniae [Schneider 2002]
- 2'-(5''-phosphoribosyl)-3'-dephospho-coenzyme A (attached to the gamma subunit, i.e. apo-ACP, via a phosphodiester linkage to serine-14, CitG and CitX catalyze the initial formation of the precursor 2'-(5''-triphosphoribosyl)-3'-dephospho-CoA and subsequent transfer to apo-citrate lyase with removal of diphosphate); Klebsiella pneumoniae [Schneider 2000]
- 2'-(5''-phosphoribosyl)-3'-dephospho-coenzyme A (attached to the gamma subunit, i.e. apo-ACP, via phosphodiester linkage by CitX, resulting in the formation of holo-ACP); Escherichia coli [Schneider 2000]

Metals and ions:
- Ca2+ (required, addition of citrate before Ca2+ initially results in acidification of the cytoplasm, the Ca2+-citrate metabolic pathway as a whole does not produce a net proton electrochemical gradient); Lacticaseibacillus casei [Mortera 2013]
- Co2+; Lacrimispora sphenoides, [Clostridium] sporosphaeroides [Subramanian 1984]
- Co2+ (divalent cation required: Mg2+, Zn2+, Mn2+, Co2+ or Cu2+); [Clostridium] sporosphaeroides [Quentmeier 1985]
- Co2+ (strict requirement for a divalent metal ion, Mg2+, Mn2+ or Co2+); Lacrimispora sphenoides [Antranikian 1982]
- Co2+ (strictly dependent on the presence of a divalent metal cation: Mg2+, Mn2+, Zn2+, Fe2+ or Co2+); Escherichia coli, Klebsiella pneumoniae [Spector 1972, Subramanian 1984]
- Cu2+ (divalent cation required: Mg2+, Zn2+, Mn2+, Co2+ or Cu2+); [Clostridium] sporosphaeroides [Quentmeier 1985]
- Fe2+ (strictly dependent on the presence of a divalent metal cation: Mg2+, Mn2+, Zn2+, Fe2+ or Co2+); Escherichia coli, Klebsiella pneumoniae [Spector 1972, Subramanian 1984]
- Mg2+; Enterococcus faecalis, Lactococcus lactis subsp. lactis, Lacrimispora sphenoides, [Clostridium] sporosphaeroides [Spector 1972, Antranikian 1982, Subramanian 1984]
- Mg2+ (Km: 0.99 mM); Lactococcus lactis subsp. lactis [Spector 1972]
- Mg2+ (Km: 3 mM); Escherichia coli, Klebsiella pneumoniae [Spector 1972]
- Mg2+ (dependent); Klebsiella pneumoniae [Schneider 2002]
- Mg2+ (divalent cation required: Mg2+, Zn2+, Mn2+, Co2+ or Cu2+, Mg2+ is most effective); [Clostridium] sporosphaeroides [Quentmeier 1985]
- Mg2+ (optimal concentration: 10 mM); Escherichia coli [Nilekani 1983]
- Mg2+ (strict requirement for a divalent metal ion, Mg2+, Mn2+ or Co2+. Mg2+ is most effective); Lacrimispora sphenoides [Antranikian 1982]
- Mg2+ (strictly dependent on the presence of a divalent metal cation: Mg2+, Mn2+, Zn2+, Fe2+ or Co2+. Mg2+ and Mn2+ are most effective); Escherichia coli, Klebsiella pneumoniae [Spector 1972, Subramanian 1984]
- Mn2+; Lactococcus lactis subsp. lactis, Lacrimispora sphenoides, [Clostridium] sporosphaeroides, Enterococcus faecalis [Antranikian 1982, Subramanian 1984]
- Mn2+ (Km: 0.08 mM); Enterococcus faecalis, Klebsiella pneumoniae [Spector 1972]
- Mn2+ (Km: 0.094 mM); Lactococcus lactis subsp. lactis [Spector 1972]
- Mn2+ (Mg2+ and Mn2+ are most effective divalent metal ions); Klebsiella pneumoniae [Spector 1972]
- Mn2+ (cooperative, binding of Mn2+ involves a conformational change in the enzyme complex); Klebsiella pneumoniae [Sivaraman 1979]
- Mn2+ (divalent cation required: Mg2+, Zn2+, Mn2+, Co2+ or Cu2+); [Clostridium] sporosphaeroides [Quentmeier 1985]
- Mn2+ (strict requirement for a divalent metal ion, Mg2+, Mn2+ or Co2+); Lacrimispora sphenoides [Antranikian 1982]
- Mn2+ (strictly dependent on the presence of a divalent metal cation: Mg2+, Mn2+, Zn2+, Fe2+ or Co2+); Escherichia coli, Klebsiella pneumoniae [Spector 1972, Subramanian 1984]
- Zn2+; [Clostridium] sporosphaeroides [Subramanian 1984]
- Zn2+ (divalent cation required: Mg2+, Zn2+, Mn2+, Co2+ or Cu2+); [Clostridium] sporosphaeroides [Quentmeier 1985]
- Zn2+ (strictly dependent on the presence of a divalent metal cation: Mg2+, Mn2+, Zn2+, Fe2+ or Co2+); Escherichia coli, Klebsiella pneumoniae [Spector 1972, Subramanian 1984]

Activators (+):
- L-Glu (activity is strictly dependent on presence of L-Glu); Lacrimispora sphenoides [Antranikian 1982]
- L-Glu (addition of L-Glu is not necessary for activity and stabilization of the enzyme); [Clostridium] sporosphaeroides [Quentmeier 1985]
- pantothenate (contains 3.5 mol pantothenate per mol of enzyme in the acyl-carrier-protein gamma-subunit); Escherichia coli [Nilekani 1983]
- phosphopantetheine (contains an acetyl group at its active site, the group is in thioester linkage probably on phosphopantetheine); Klebsiella pneumoniae [Srere 1975]
- phosphopantetheine (the prosthetic group probably resembles 4'-phosphopantheteine); Klebsiella pneumoniae [Subramanian 1984]
- phosphopantothenate (contains 3 mol of phosphopantothenate per mol of enzyme); Klebsiella pneumoniae [Srere 1972]

Inhibitors (-):
- rate of reaction inactivation of the S. diacetilactis enzyme is about 1/10 of that of the Klebsiella aerogenes enzyme; Klebsiella pneumoniae, Lactococcus lactis subsp. lactis [Srere 1975]
- reaction inactivation; Klebsiella pneumoniae, Rubrivivax gelatinosus [Kummel 1975, Srere 1972]
- weak reaction inactivation; Lactococcus lactis subsp. lactis, Leuconostoc citrovorum [Kummel 1975]
- Ca2+ (inhibits activation by divalent metal ions); Klebsiella pneumoniae [Spector 1972, Subramanian 1984]
- hydroxylamine (reversed with acetic anhydride); Klebsiella pneumoniae [Srere 1972]
- NaF; Klebsiella pneumoniae [Spector 1972]
- oxaloacetate (irreversible); Escherichia coli, Klebsiella pneumoniae [Spector 1972, Subramanian 1984]

KM:
- 0.12 mM for citrate; Lacrimispora sphenoides [Antranikian 1982]
- 0.16 mM for citrate; Escherichia coli [Spector 1972]
- 0.17 mM for citrate (with 2 mM Mg2+); Rubrivivax gelatinosus [Beuscher 1974]
- 0.21 mM for citrate; Klebsiella pneumoniae [Spector 1972]
- 0.24 mM for citrate; [Clostridium] sporosphaeroides [Quentmeier 1985]
- 0.31 mM for citrate (with 5 mM Mg2+); Rubrivivax gelatinosus [Beuscher 1974]

Specific activity:
- 0.003 µmol/min/mg (tryptone and yeast extract as growth substrates); Pyrobaculum islandicum [Hu 2006]
- 0.009 µmol/min/mg (H2, acetate and yeast extract as growth substrates); Pyrobaculum islandicum [Hu 2006]
- 0.025 µmol/min/mg (H2 and CO2 as growth substrates); Pyrobaculum islandicum [Hu 2006]
- 0.06 µmol/min/mg; Lacrimispora sphenoides [Subramanian 1984]
- 0.07-0.09 µmol/min/mg; Klebsiella pneumoniae [Subramanian 1984]
- 0.09 µmol/min/mg; Klebsiella pneumoniae [Subramanian 1984]
- 0.12 µmol/min/mg; Escherichia coli [Subramanian 1984, Nilekani 1983]
- 0.2 µmol/min/mg; Lactococcus lactis subsp. lactis [Subramanian 1984]
- 0.36 µmol/min/mg; Rubrivivax gelatinosus [Subramanian 1984]
- 138.8 µmol/min/mg; Rubrivivax gelatinosus [Beuscher 1974]
- 34.1 µmol/min/mg; [Clostridium] sporosphaeroides [Quentmeier 1985]
- 8 µmol/min/mg; Klebsiella pneumoniae [Schneider 2000]
- 90 µmol/min/mg; Enterococcus faecalis [Hiremath 1976]

Function:
- metabolism (the enzyme catalyzes an early step in the citrate metabolic pathway, detailed overview. Citrate metabolism in Lactobacillus casei is beneficial when it counteracts acidification by carbohydrate metabolism in later growth stages); Lacticaseibacillus casei [Mortera 2013]

Expression:
- up-regulated (the presence of ethanol, in a concentration range from 2% to 8%, induces a gradual increase in enzyme activity. The enzyme expression is induced in the presence of citric acid, acetic acid, and lactic acid. The enzyme is optimally produced when bacteria are grown below pH 4.0 and at 35-40°C); Lactiplantibacillus plantarum, Lacticaseibacillus casei, Leuconostoc mesenteroides [Ouattara 2017]

Source tissue:
- blood (for DNA isolation); Homo sapiens [Srivastava 2008]
- brain (moderate expression); Mus musculus [Morikawa 2001]
- Dunn cell; Mus musculus [Morikawa 2001]
- embryo (moderate expression); Mus musculus [Morikawa 2001]
- heart; Mus musculus [Morikawa 2001]
- kidney; Mus musculus [Morikawa 2001]
- liver; Mus musculus [Morikawa 2001]
- muscle (moderate expression); Mus musculus [Morikawa 2001]
- ovary (moderate expression); Mus musculus [Morikawa 2001]

Post-translational modification:
- citrate lyase activity observed only when an acetylating compound is present in the assay mixture, acetylation possibly involved in the regulation of activity; Pyrobaculum islandicum [Hu 2006]
- side-chain modification; Klebsiella pneumoniae [Bekal 1998b]
- side-chain modification (acetyl-enzyme); Escherichia coli, Rubrivivax gelatinosus [Bekal 1998b, Nilekani 1983]
- side-chain modification (citrate-lyase-deacetylase functions as an S-acetyl enzyme thioester hydrolase, and catalyzes the conversion of the S-acetyl form of citrate lyase into the inactive sulfhydryl form by hydrolysis of acetyl-thioester bonds of the prosthetic group. In the presence of citrate the deacetylase is stronly inhibited and the deacetylated citrate lyase is is converted to the active acetyl-S-form by the citrate-lyase ligase); Rubrivivax gelatinosus [Bekal 1998b]
- side-chain modification (contains an acetyl group at its active site, the group is in thioester linkage probably on phosphopantetheine); Klebsiella pneumoniae [Srere 1975]

Subunits:
- alpha, beta, gamma; Klebsiella pneumoniae [Schneider 2000]
- oligomer; Klebsiella pneumoniae [Bekal 1998b]
- oligomer (alpha6,beta6,gamma6, 6 * 10000, gamma, + 6 * 33000, beta, + 6 * 55000, alpha); Leuconostoc mesenteroides [Bekal 1998b]
- oligomer (alpha6,beta6,gamma6, 6 * 11700, gamma, + 6 * 32000, beta, + 6 * 56000, alpha); Lacrimispora sphenoides [Bekal 1998b]
- oligomer (alpha6,beta6,gamma6, 6 * 12000, gamma, + 6 * 35000, beta, + 6 * 54000, alpha); Lactococcus lactis subsp. lactis [Bekal 1998b]
- oligomer (alpha6,beta6,gamma6, 6 * 14000, gamma, + 6 * 37000, beta, + 6 * 54000, alpha); Enterococcus faecalis [Bekal 1998b]
- oligomer (alpha6,beta6,gamma6, 6 + 11400, gamma + 6 * 31600, beta, + 6 * 44600, gamma); Rubrivivax gelatinosus [Bekal 1998b]
- oligomer (alpha6beta6gamma, 6 * 32000, acyllyase beta-subunit, + 6 * 54000, acyltransferase alpha-subunit + 1 * 85000,acyl-carrier-protein gamma-subunit, SDS-PAGE); Escherichia coli [Bekal 1998b, Nilekani 1983]
- oligomer (alpha6beta6gamma6, 6 * 10427, gamma, + 6 * 31352, beta, + 6 * 54668, alpha, calculation from nucleotide sequence); Klebsiella pneumoniae [Bott 1994]
- oligomer (x * 11000 + x * 32000 + x * 54500, gel filtration in presence of 6 M guanidinium chloride); Klebsiella pneumoniae [Carpenter 1975]
- oligomer (x * 11800, + x * 34000 + x * 56600, SDS-PAGE); [Clostridium] sporosphaeroides [Quentmeier 1985]
- oligomer (x * 11900 + x * 33800 + x * 55800, SDS-PAGE); Klebsiella pneumoniae [Singh 1974]
- oligomer (x * 14000 + x * 34000 + x * 55000, SDS-PAGE); Leuconostoc mesenteroides [Bekal 1998a]
- oligomer (x * 30000 + x * 61000, SDS-PAGE); Rubrivivax gelatinosus [Beuscher 1974]
- oligomer (x + 10000, + x * 32000, + x * 54000, SDS-PAGE); Klebsiella pneumoniae [Dimroth 1975]

Molecular weight:
- 10000 Da (alpha6,beta6,gamma6, 6 * 10000, gamma, + 6 * 33000, beta, + 6 * 55000, alpha); Leuconostoc mesenteroides [Bekal 1998b]
- 10427 Da (alpha6beta6gamma6, 6 * 10427, gamma, + 6 * 31352, beta, + 6 * 54668, alpha, calculation from nucleotide sequence); Klebsiella pneumoniae [Bott 1994]
- 11000 Da (x * 11000 + x * 32000 + x * 54500, gel filtration in presence of 6 M guanidinium chloride); Klebsiella pneumoniae [Carpenter 1975]
- 11700 Da (alpha6,beta6,gamma6, 6 * 11700, gamma, + 6 * 32000, beta, + 6 * 56000, alpha); Lacrimispora sphenoides [Bekal 1998b]
- 11760 Da (apo-ACP-His, mass spectrometry); Escherichia coli, Klebsiella pneumoniae [Schneider 2000]
- 11800 Da (x * 11800, + x * 34000 + x * 56600, SDS-PAGE); [Clostridium] sporosphaeroides [Quentmeier 1985]
- 11900 Da (x * 11900 + x * 33800 + x * 55800, SDS-PAGE); Klebsiella pneumoniae [Singh 1974]
- 12000 Da (alpha6,beta6,gamma6, 6 * 12000, gamma, + 6 * 35000, beta, + 6 * 54000, alpha); Lactococcus lactis subsp. lactis [Bekal 1998b]
- 12500 Da (apo-ACP-His, SDS-PAGE); Escherichia coli, Klebsiella pneumoniae [Schneider 2000]
- 12650 Da (holo-ACP-His, mass spectrometry); Escherichia coli, Klebsiella pneumoniae [Schneider 2000]
- 14000 Da (alpha6,beta6,gamma6, 6 * 14000, gamma, + 6 * 37000, beta, + 6 * 54000, alpha); Enterococcus faecalis [Bekal 1998b]
- 14000 Da (x * 14000 + x * 34000 + x * 55000, SDS-PAGE); Leuconostoc mesenteroides [Bekal 1998a]
- 15000 Da (holo-ACP-His, SDS-PAGE); Escherichia coli, Klebsiella pneumoniae [Schneider 2000]
- 30000 Da (x * 30000 + x * 61000, SDS-PAGE); Rubrivivax gelatinosus [Beuscher 1974]
- 31352 Da (alpha6beta6gamma6, 6 * 10427, gamma, + 6 * 31352, beta, + 6 * 54668, alpha, calculation from nucleotide sequence); Klebsiella pneumoniae [Bott 1994]
- 31600 Da (alpha6,beta6,gamma6, 6 + 11400, gamma + 6 * 31600, beta, + 6 * 44600, gamma); Rubrivivax gelatinosus [Bekal 1998b]
- 32000 Da (alpha6,beta6,gamma6, 6 * 11700, gamma, + 6 * 32000, beta, + 6 * 56000, alpha); Lacrimispora sphenoides [Bekal 1998b]
- 32000 Da (alpha6beta6gamma, 6 * 32000, acyllyase beta-subunit, + 6 * 54000, acyltransferase alpha-subunit + 1 * 85000,acyl-carrier-protein gamma-subunit, SDS-PAGE); Escherichia coli [Bekal 1998b, Nilekani 1983]
- 32000 Da (x * 11000 + x * 32000 + x * 54500, gel filtration in presence of 6 M guanidinium chloride); Klebsiella pneumoniae [Carpenter 1975]
- 32000 Da (x + 10000, + x * 32000, + x * 54000, SDS-PAGE); Klebsiella pneumoniae [Dimroth 1975]
- 33000 Da (alpha6,beta6,gamma6, 6 * 10000, gamma, + 6 * 33000, beta, + 6 * 55000, alpha); Leuconostoc mesenteroides [Bekal 1998b]
- 33800 Da (x * 11900 + x * 33800 + x * 55800, SDS-PAGE); Klebsiella pneumoniae [Singh 1974]
- 34000 Da (x * 11800, + x * 34000 + x * 56600, SDS-PAGE); [Clostridium] sporosphaeroides [Quentmeier 1985]
- 34000 Da (x * 14000 + x * 34000 + x * 55000, SDS-PAGE); Leuconostoc mesenteroides [Bekal 1998a]
- 35000 Da (alpha6,beta6,gamma6, 6 * 12000, gamma, + 6 * 35000, beta, + 6 * 54000, alpha); Lactococcus lactis subsp. lactis [Bekal 1998b]
- 37000 Da (alpha6,beta6,gamma6, 6 * 14000, gamma, + 6 * 37000, beta, + 6 * 54000, alpha); Enterococcus faecalis [Bekal 1998b]
- 44600 Da (alpha6,beta6,gamma6, 6 + 11400, gamma + 6 * 31600, beta, + 6 * 44600, gamma); Rubrivivax gelatinosus [Bekal 1998b]
- 515000 Da (gel filtration, sucrose density gradient centrifugation); Lacrimispora sphenoides [Antranikian 1982]
- 520000 Da (equilibrium sedimentation); Klebsiella pneumoniae [Carpenter 1975]
- 530000 Da (equilibrium sedimentation); Rubrivivax gelatinosus [Beuscher 1974]
- 536600 Da (gel filtration, sedimentation equilibrium centrifugation); [Clostridium] sporosphaeroides [Quentmeier 1985]
- 54000 Da (alpha6,beta6,gamma6, 6 * 12000, gamma, + 6 * 35000, beta, + 6 * 54000, alpha); Lactococcus lactis subsp. lactis [Bekal 1998b]
- 54000 Da (alpha6,beta6,gamma6, 6 * 14000, gamma, + 6 * 37000, beta, + 6 * 54000, alpha); Enterococcus faecalis [Bekal 1998b]
- 54000 Da (alpha6beta6gamma, 6 * 32000, acyllyase beta-subunit, + 6 * 54000, acyltransferase alpha-subunit + 1 * 85000,acyl-carrier-protein gamma-subunit, SDS-PAGE); Escherichia coli [Bekal 1998b, Nilekani 1983]
- 54000 Da (x + 10000, + x * 32000, + x * 54000, SDS-PAGE); Klebsiella pneumoniae [Dimroth 1975]
- 54500 Da (x * 11000 + x * 32000 + x * 54500, gel filtration in presence of 6 M guanidinium chloride); Klebsiella pneumoniae [Carpenter 1975]
- 54668 Da (alpha6beta6gamma6, 6 * 10427, gamma, + 6 * 31352, beta, + 6 * 54668, alpha, calculation from nucleotide sequence); Klebsiella pneumoniae [Bott 1994]
- 55000 Da (alpha6,beta6,gamma6, 6 * 10000, gamma, + 6 * 33000, beta, + 6 * 55000, alpha); Leuconostoc mesenteroides [Bekal 1998b]
- 55000 Da (x * 14000 + x * 34000 + x * 55000, SDS-PAGE); Leuconostoc mesenteroides [Bekal 1998a]
- 550000 Da (meniscus depletion equilibrium sedimentation); Klebsiella pneumoniae [Bowen 1971]
- 55800 Da (x * 11900 + x * 33800 + x * 55800, SDS-PAGE); Klebsiella pneumoniae [Singh 1974]
- 56000 Da (alpha6,beta6,gamma6, 6 * 11700, gamma, + 6 * 32000, beta, + 6 * 56000, alpha); Lacrimispora sphenoides [Bekal 1998b]
- 560000 Da (gel filtration); Rubrivivax gelatinosus [Beuscher 1974]
- 56600 Da (x * 11800, + x * 34000 + x * 56600, SDS-PAGE); [Clostridium] sporosphaeroides [Quentmeier 1985]
- 575000 Da; Klebsiella pneumoniae [Spector 1972]
- 580000 Da (disc gel electrophoresis); Enterococcus faecalis [Hiremath 1976]
- 585000 Da; Lactococcus lactis [Bekal 1998b]
- 61000 Da (x * 30000 + x * 61000, SDS-PAGE); Rubrivivax gelatinosus [Beuscher 1974]

pH optimum:
- 6.5-7; Lacrimispora sphenoides [Antranikian 1982, Subramanian 1984]
- 6.8-8 (in 100 mM tris-HCl buffer or 100 mM potassium phosphate buffer); [Clostridium] sporosphaeroides [Quentmeier 1985]
- 7-7.3; Lactococcus lactis subsp. lactis [Subramanian 1984]
- 7.2-7.4; Rubrivivax gelatinosus [Beuscher 1974, Subramanian 1984]
- 8; Escherichia coli, Enterococcus faecalis, Klebsiella pneumoniae [Subramanian 1984, Nilekani 1983]

pH range:
- 6.8-9 (pH 6.8-8.0: pH-optimum, pH 9.0: more than 80% of maximal activity); [Clostridium] sporosphaeroides [Quentmeier 1985]

Temperature optimum:
- 25 °C (assay at); Klebsiella pneumoniae [Schneider 2000]
- 37 °C; Lacticaseibacillus rhamnosus [de Figueroa 2001]
- 50 °C; [Clostridium] sporosphaeroides [Quentmeier 1985]

Temperature range:
- 22-45 °C (50% activity at 45°C, 75% activity at 30°C, 8.3% activity at 22°C); Lacticaseibacillus rhamnosus [de Figueroa 2001]

Thermal stability:
- 30 °C (24 h, 7% loss of activity); [Clostridium] sporosphaeroides [Quentmeier 1985]
- 30 °C (half-life: 4 h); Lacrimispora sphenoides [Antranikian 1982]
- 60 °C (15 min, 9% loss of activity); [Clostridium] sporosphaeroides [Quentmeier 1985]

Stability:
- bovine serum albumin, sucrose and MgSO4 greatly enhance storage stability of lyophilized enzyme preparation; Klebsiella pneumoniae [Subramanian 1984]
- Mg2+ or Ca2+ reduces the rate of inactivation of dilute solutions; Klebsiella pneumoniae [Subramanian 1984]
- only stable in presence of 150 mM L-Glu or 7 mM L-Glu plus glycerol, sucrose or bovine serum albumin; Lacrimispora sphenoides [Antranikian 1982]
- repeated freezing and thawing inactivates; Enterococcus faecalis [Subramanian 1984]

Storage:
- -20°C, stable for 2 months; Lacrimispora sphenoides [Antranikian 1982, Subramanian 1984]
- -20°C, stable for at least 6 months; Klebsiella pneumoniae [Petrarulo 1995]
- -90°C, stable; Lactococcus lactis subsp. lactis [Subramanian 1984]
- 0°C or -20°C, stable for at least 2-3 days; Escherichia coli [Nilekani 1983]
- 0°C or -20°C, stable in presence of ammonium sulfate; Enterococcus faecalis [Hiremath 1976, Subramanian 1984]
- 0°C, 30% glycerol, 40% sucrose or 10 mg per ml bovine serum albumin, 7 mM L-Glu, only some loss of activity after 5 min; Lacrimispora sphenoides [Antranikian 1982]
- 0°C, in presence of saturated ammium sulfate and MgSO4, stable; Escherichia coli [Subramanian 1984]
- 4°C, crystals suspended in 3 M ammonium sulfate, stable for 8 months; Rubrivivax gelatinosus [Giffhorn 1978, Subramanian 1984]
- 4°C, pH 7.2, 100 mM potassium phosphate buffer, 3 mM MgCl2, 1 mM dithiothreitol, stable for 3 days; [Clostridium] sporosphaeroides [Quentmeier 1985]
- 4°C, stable for 4 days; Lacrimispora sphenoides [Antranikian 1982, Subramanian 1984]
- 4°C, stable for at least 1 month; Klebsiella pneumoniae [Petrarulo 1995]

Enzyme: EC 4.1.3.6: citrate (pro-3S)-lyase.
Class: citrate (pro-3S)-lyase
Protein:
- Klebsiella pneumoniae, Lactococcus lactis subsp. lactis, Leuconostoc citrovorum, Rubrivivax gelatinosus, [Clostridium] sporosphaeroides, Leuconostoc mesenteroides, Enterococcus faecalis, Escherichia coli, Lacrimispora sphenoides, Aerobacter indologenes, Clostridium sporogenes, Clostridium subterminale, Enterobacter cloacae, Fusobacterium mortiferum, Lacrimispora indolis, no activity in Chlorobium thiosulfatophilum, no activity in Rhodospirillum rubrum, Providencia rettgeri, Rhodopseudomonas palustris, Salmonella enterica subsp. enterica serovar Typhimurium, [Clostridium] symbiosum, Lacticaseibacillus rhamnosus, Homo sapiens, Lacticaseibacillus casei, Lacticaseibacillus casei T10G5, Lactiplantibacillus plantarum, Lactiplantibacillus plantarum T10AG26, Lactiplantibacillus plantarum T11G3, Lactiplantibacillus plantarum T8N10, Leuconostoc mesenteroides T8AB6 [Kummel 1975, Quentmeier 1985, Bekal 1998a, Bekal 1998b, Srere 1972, Spector 1972, Singh 1974, Beuscher 1974, Carpenter 1975, Hiremath 1976, Srere 1975, Giffhorn 1978, Sivaraman 1979, Antranikian 1982, Subramanian 1984, Nilekani 1983, Matsumoto 1996, Dimroth 1975, Bott 1994, Petrarulo 1995, Schneider 2000, Schneider 2002, de Figueroa 2001, Srivastava 2008, Chung 2014]
- further papers [Ouattara 2017]
- NCTC 418; Klebsiella pneumoniae [Bowen 1971]
- biovar diacetylactis CRL264; Lactococcus lactis [Martin 2004]
- strain DSM 4184, grown at 95°C autotrophically, heterotrophically, and mixotrophically with acetate, H2, and small amounts of yeast extract and with thiosulfate as the terminal electron acceptor; Pyrobaculum islandicum [Hu 2006]
- subsp. cremonis; Leuconostoc mesenteroides [Bekal 1998b]
- subsp. diacetylactis; Lactococcus lactis, Lactococcus lactis subsp. diacetylactis [Bekal 1998b]
- subsp. lactis biovar diacetilactis; Lactococcus lactis [David 1995]
- CLYBL (Q8N0X4); Homo sapiens [Morikawa 2001]
- Clybl (Q8R4N0); Mus musculus [Morikawa 2001]
- LSEI_1858 (Q037K5) (beta-subunit); Lacticaseibacillus casei, Lacticaseibacillus casei ATCC 334 [Mortera 2013]

References:
[Kummel 1975] Kummel, A.; Behrens, G.; Gottschalk, G. Citrate lyase from Streptococcus diacetilactis. Association with its acetylating enzyme (1975), Arch. Microbiol., 102, 111-116.
[Quentmeier 1985] Quentmeier, A.; Antranikian, G. Characterization of citrate lyase from Clostridium sporosphaeroides (1985), Arch. Microbiol., 141, 85-90.
[Bekal 1998a] Bekal, S.; van Beeumen, J.; Samyn, B.; Garmyn, D.; Henini, S.; Divies, C.; Prevost, H. Purification of Leuconostoc mesenteroides citrate lyase and cloning and characterization of the citCDEFG gene cluster (1998), J. Bacteriol., 180, 647-654.
[Bekal 1998b] Bekal, S.; Divies, C.; Prevost, H. Citrate lyases of lactic acid bacteria (1998), Lait, 78, 3-10.
[Bowen 1971] Bowen, T.J.; Mortimer, M.G. Sub-units of citrate oxaloacetate-lyase (1971), Eur. J. Biochem., 23, 262-266.
[Srere 1972] Srere, P.A.; Boettger, B.; Brooks, G.C. Citrate lyase: a pantothenate-containing enzyme (1972), Proc. Natl. Acad. Sci. USA, 69, 1201-1202.
[Spector 1972] Spector, L.B. Citrate cleavage and related enzymes (1972), The Enzymes, 3rd Ed. (Boyer, P. D. , ed. ), 7, 357-389.
[Singh 1974] Singh, M.; Carpenter, D.E.; Srere, P.A. Nonidentical subunits of citrate lyase from Klebsiella aerogenes (1974), Biochem. Biophys. Res. Commun., 59, 1211-1218.
[Beuscher 1974] Beuscher, N.; Mayer, F.; Gottschalk, G. Citrate lyase from Rhodopseudomonas gelatinosa: purification, electron microscopy and subunit structure (1974), Arch. Microbiol., 100, 307-328.
[Carpenter 1975] Carpenter, D.E.; Singh, M.; Richards, E.G.; Srere, P.A. On the molecular weights of the three nonidentical subunits of citrate lyase from Klebsiella aerogenes (1975), J. Biol. Chem., 250, 3254-3260.
[Hiremath 1976] Hiremath, S.T.; Paranjpe, S.; SivaRaman, C. Purification and properties of citrate lyase from Streptococcus faecalis (1976), Biochem. Biophys. Res. Commun., 72, 1122-1128.
[Srere 1975] Srere, P.A. The enzymology of the formation and breakdown of citrate (1975), Adv. Enzymol. Relat. Areas Mol. Biol., 43, 57-101.
[Giffhorn 1978] Giffhorn, F.; Gottschalk, G. Crystallization and subunit composition of citrate lyase of Rhodopseudomonas gelatinosa (1978), FEBS Lett., 96, 175-178.
[Sivaraman 1979] Sivaraman, H.; Sivaraman, C. Cooperative binding of manganese to citrate lyase from Klebsiella aerogenes (1979), FEBS Lett., 105, 267-270.
[Antranikian 1982] Antranikian, G.; Klinner, C.; Kuemmel, A.; Schwanitz, D.; Zimmermann, T.; Mayer, F.; Gottschalk, G. Purification of L-glutamate-dependent citrate lyase from Clostridium sphenoides and electron microscopic analysis of citrate lyase isolated from Rhodopseudomonas gelatinosa, Streptococcus diacetilactis and C. sphenoides (1982), Eur. J. Biochem., 126, 35-42.
[Subramanian 1984] Subramanian, S.; Sivaraman, C. Bacterial citrate lyase (1984), J. Biosci., 6, 379-401.
[Nilekani 1983] Nilekani, S.; SivaRaman, C. Purification and properties of citrate lyase from Escherichia coli (1983), Biochemistry, 22, 4657-4663.
[Matsumoto 1996] Matsumoto, K.; Tsukatani, T. Simultaneous quantitation of citrate and isocitrate in citrus juice by a flow-injection method based on the use of enzyme reactors (1996), Anal. Chim. Acta, 321, 157-164.
[David 1995] David, P.F.; Boquien, C.Y.; Nakache, F.; Bassit, N.; Hartley, D.; Paraf, A.; Corrieu, G. Quantification of citrate lyase by enzyme-linked immunosorbent assay for determining the population of Lactococcus lactis subsp. lactis biovar diacetilactis in pure and mixed cultures (1995), Appl. Microbiol. Biotechnol., 44, 68-74.
[Dimroth 1975] Dimroth, P.; Eggerer, H. Isolation of subunits of citrate lyase and characterization of their function in the enzyme complex (1975), Proc. Natl. Acad. Sci. USA, 72, 3458-3462.
[Bott 1994] Bott, M.; Dimroth, P. Klebsiella pneumoniae genes for citrate lyase and citrate lyase ligase: localization, sequencing, and expression (1994), Mol. Microbiol., 14, 347-356.
[Petrarulo 1995] Petrarulo, M.; Facchini, P.; Cerelli, E.; Marangella, M.; Linari, F. Citrate in urine determined with a new citrate lyase method (1995), Clin. Chem., 41, 1518-1521.
[Schneider 2000] Schneider, K.; Dimroth, P.; Bott, M. Biosynthesis of the prosthetic group of citrate lyase (2000), Biochemistry, 39, 9438-9450.
[Schneider 2002] Schneider, K.; Kastner, C.N.; Meyer, M.; Wessel, M.; Dimroth, P.; Bott, M. Identification of a gene cluster in Klebsiella pneumoniae which includes citX, a gene required for biosynthesis of the citrate lyase prosthetic group (2002), J. Bacteriol., 184, 2439-2446.
[Morikawa 2001] Morikawa, J.; Nishimura, Y.; Uchida, A.; Tanaka, T. Molecular cloning of novel mouse and human putative citrate lyase beta-subunit (2001), Biochem. Biophys. Res. Commun., 289, 1282-1286.
[de Figueroa 2001] de Figueroa, R.M.; Oliver, G.; de Cardenas, I.L.B. Influence of temperature on flavour compound production from citrate by Lactobacillus rhamnosus ATCC 7469 (2001), Microbiol. Res., 155, 257-262.
[Martin 2004] Martin, M.G.; Sender, P.D.; Peiru, S.; de Mendoza, D.; Magni, C. Acid-inducible transcription of the operon encoding the citrate lyase complex of Lactococcus lactis biovar diacetylactis CRL264 (2004), J. Bacteriol., 186, 5649-5660.
[Hu 2006] Hu, Y.; Holden, J.F. Citric acid cycle in the hyperthermophilic archaeon Pyrobaculum islandicum grown autotrophically, heterotrophically, and mixotrophically with acetate (2006), J. Bacteriol., 188, 4350-4355.
[Srivastava 2008] Srivastava, V.; Deshpande, S.N.; Nimgaonkar, V.L.; Lerer, B.; Thelma, B. Genetic correlates of olanzapine-induced weight gain in schizophrenia subjects from north India: role of metabolic pathway genes (2008), Pharmacogenomics, 9, 1055-1068.
[Mortera 2013] Mortera, P.; Pudlik, A.; Magni, C.; Alarcon, S.; Lolkema, J.S. Ca2+-citrate uptake and metabolism in Lactobacillus casei ATCC 334 (2013), Appl. Environ. Microbiol., 79, 4603-4612.
[Chung 2014] Chung, C.Y.; Yam, V.W. Induced self-assembly of platinum(II) alkynyl complexes through specific interactions between citrate and guanidinium for proof-of-principle detection of citrate and an assay of citrate lyase (2014), Chemistry, 20, 13016-13027 .
[Ouattara 2017] Ouattara, H.D.; Ouattara, H.G.; Droux, M.; Reverchon, S.; Nasser, W.; Niamke, S.L. Lactic acid bacteria involved in cocoa beans fermentation from ivory coast species diversity and citrate lyase production (2017), Int. J. Food Microbiol., 256, 11-19 .